Pathway figure: This study
Paper: Regulatory T cells induce polarization of pro-repair macrophages by secreting sFGL2 into the endometriotic milieu. Xin-Xin Hou, et al. Commun Biol. 2021;4:499. PMC8065041, F10
Candidate Homo sapiens genes, from OCR of the figure and alias matching: FOXP3, STAT3, CD163, NOS2, CD86
Candidate Mus musculus genes, from OCR of the figure and alias matching: Foxp3, Stat3, Cd163, Nos2, Cd86

Caption: In stage I–II endometriosis, the increased secretion of inflammatory cytokines in ectopic milieu induces FGL2 secretion in Tregs. sFGL2 induces pro-repair macrophages skewing through the suppression of NF-κB and the activation of SHP2-ERK1/2-STAT3 pathway. sFGL2 also up-regulates MT expression in macrophages through STAT3 activation which further promotes pro-repair macrophage polarization. In addition, sFGL2-induced pro-repair macrophages inhibit Th1 and Th17 cell differentiation, while promote Th2 and Tregs differentiation. Taken together, sFGL2 mediated cross-talk between Tregs and macrophage alters the balance of pro- and anti-inflammatory microenvironments and facilitates the formation of immune tolerance in stage III-IV endometriosis.
